Type: protein
Organism: Homo sapiens

Curated causal relations that act on it:
PASK (PAS domain-containing serine/threonine-protein kinase) up-regulates the activity of [this protein] by phosphorylation at Ser49 (AGHTKAVsSVKFSPN).
  Evidence (PMID 27661449; Homo sapiens): Pask directly interacts with and phosphorylates [this protein] at Ser49. We therefore believe that differentiation cues act, at least in part, to drive the myogenic transcriptional program via Pask activation and phosphorylation of [this protein].

Regulated entity: WDR5
Identifier: P61964
Protein name: WD repeat-containing protein 5